EC 2.7.7.9: UTP-glucose-1-phosphate uridylyltransferase (BRENDA) (part 3 of 7)
Reaction: UTP + alpha-D-glucose 1-phosphate = diphosphate + UDP-glucose

Protein in Solanum tuberosum: cv. Norchip [Sowokinos 1981, Sowokinos 1993]; studied in [Nakano 1989, Katsube 1990]; cv. Snowden MTs [Gupta 2008]
Substrates and products in Solanum tuberosum: UTP + alpha-D-glucose 1-phosphate <=> diphosphate + UDP-glucose [Sowokinos 1981, Nakano 1989, Sowokinos 1993, Katsube 1990, Gupta 2008]; no activity with ADP-glucose [Nakano 1989, Sowokinos 1993]; no activity with ATP, CTP, and GTP [Sowokinos 1993]; diphosphate + UDP-glucose <=> UTP + alpha-D-glucose 1-phosphate [Gupta 2008]
Metals and ions in Solanum tuberosum: Mg2+ (requirement) [Sowokinos 1981, Nakano 1989, Sowokinos 1993]; Mg2+ (MgUTP is the actual substrate) [Nakano 1989]; Mg2+ (Mg-diphosphate is the actual substrate) [Nakano 1989]; Mg2+ (5 mM) [Sowokinos 1993]; Mg2+ [Gupta 2008]
Activators (+) in Solanum tuberosum: no activation by 3-phosphoglycerate [Sowokinos 1981, Nakano 1989, Sowokinos 1993]; no activation by fructose 2,6-bisphosphate, UDPglucose synthesis [Sowokinos 1993]
Inhibitors (-) in Solanum tuberosum: alpha-D-glucose 1-phosphate (product inhibition) [Nakano 1989]; UTP (free form) [Nakano 1989]; 3-phosphoglycerate (no inhibition of UDP-glucose synthesis) [Sowokinos 1993]; D-fructose 2,6-bisphosphate (no inhibition of UDP-glucose synthesis) [Sowokinos 1993]; D-fructose 6-phosphate [Sowokinos 1993]; phosphate [Sowokinos 1993]
KM in Solanum tuberosum: 0.1-0.2 mM for UTP (pH 8.0, 30°C) [Nakano 1989]; 0.11-0.13 mM for diphosphate (pH 8.0, 30°C) [Nakano 1989]; 0.12-0.18 mM for UDP-glucose (pH 8.0, 30°C) [Nakano 1989]; 0.14-0.18 mM for alpha-D-glucose 1-phosphate (pH 8.0, 30°C) [Nakano 1989]; kinetics [Sowokinos 1993]; 0.055-0.08 mM for alpha-D-glucose 1-phosphate (at physiological substrate concentration, pH 8.5, 37°C) [Sowokinos 1993]; 0.1-0.2 mM for UTP (at physiological substrate concentrations, pH 8.5, 37°C) [Sowokinos 1993]; 0.11-0.13 mM for diphosphate (at physiological substrate concentration, pH 8.5, 37°C) [Sowokinos 1993]; 0.12-0.18 mM for UDP-glucose (at physiological substrate concentrations, pH 8.5, 37°C) [Sowokinos 1993]; 0.53 mM for UTP (at substrate concentrations above 2 mM, pH 8.5, 37°C) [Sowokinos 1993]; 0.68-1 mM for alpha-D-glucose 1-phosphate (at substrate concentrations above 2 mM, pH 8.5, 37°C) [Sowokinos 1993]; 0.22 mM for UTP (UDP-glucose synthesis) [Gupta 2008]; 0.22 mM for UTP (UTP in form of MgUTP) [Gupta 2008]; 0.56 mM for diphosphate (pyrophosphorolysis) [Gupta 2008]; 0.56 mM for diphosphate (diphosphate in form of Mg-diphosphate) [Gupta 2008]; 0.68 mM for UDP-glucose (pyrophosphorolysis) [Gupta 2008]; 0.83 mM for alpha-D-glucose 1-phosphate (UDP-glucose synthesis) [Gupta 2008]
Specific activity in Solanum tuberosum: 899 µmol/min/mg (purified enzyme) [Nakano 1989]; activity in different tissues [Sowokinos 1993]; 1099 µmol/min/mg (purified enzyme) [Sowokinos 1993]; 251 µmol/min/mg (pyrophosphorolysis) [Gupta 2008]; 449 µmol/min/mg (UDP-glucose synthesis) [Gupta 2008]
Source tissue in Solanum tuberosum: tuber (immature) [Sowokinos 1981, Katsube 1990]; tuber [Nakano 1989, Sowokinos 1993]; cell suspension culture [Sowokinos 1993]; leaf (low level and activity) [Sowokinos 1993]; tissue distribution [Sowokinos 1993]; root (low level and activity) [Sowokinos 1993]; stem [Sowokinos 1993]; stolon [Sowokinos 1993]
Subunits in Solanum tuberosum: monomer (1 * 53000, SDS-PAGE) [Nakano 1989, Sowokinos 1993]; multimeric forms may exist [Sowokinos 1993]; monomer (1 * 51783, calculated from nucleotide sequence) [Katsube 1990]; x * 53000, SDS-PAGE [Gupta 2008]
Molecular weight in Solanum tuberosum: 47000 Da (gel filtration) [Nakano 1989]; 53000 Da (1 * 53000, SDS-PAGE) [Nakano 1989]; 53000 Da (gel filtration) [Sowokinos 1993]; 51780 Da (calculated from nucleotide sequence) [Katsube 1990]; 51783 Da (1 * 51783, calculated from nucleotide sequence) [Katsube 1990]; 53000 Da (x * 53000, SDS-PAGE) [Gupta 2008]
pH optimum in Solanum tuberosum: 8.5 [Sowokinos 1993]
pH range in Solanum tuberosum: 7.5-9 [Sowokinos 1993]
Temperature optimum in Solanum tuberosum: 30 °C (assay at) [Nakano 1989]; 37 °C (assay at) [Sowokinos 1993]
pI in Solanum tuberosum: 5.4 (IEF-PAGE) [Gupta 2008]
Stability in Solanum tuberosum: no reducing agent required for stability [Nakano 1989]; stable to dilution to the order of mg/l [Nakano 1989]
Storage in Solanum tuberosum: 4°C, Tris-HCl buffer, pH 7.5, several months [Nakano 1989]
Cloning in Solanum tuberosum: from cDNA library, DNA sequence determination and analysis [Katsube 1990]; expressed in Escherichia coli BL21 star [Gupta 2008]
Purification in Solanum tuberosum: partial [Sowokinos 1981]; 243fold to near homogeneity [Nakano 1989]; 177fold to near homogeneity [Sowokinos 1993]; ammonium sulfate precipitation, hydrophobic interaction chromatography, anion-exchange chromatography (DEAE) [Gupta 2008]
Names used in Solanum tuberosum: UGPase [Sowokinos 1993]; UDP-glucose pyrophosphorylase isoenzyme UGP5 [Gupta 2008]

Protein in Saccharomyces cerevisiae: studied in [Kalckar 1953, Turnquist 1973, Guranowski 2004, Guenther Sillero 2012]; gene UGP1, i.e. open reading frame YKL248 [Daran 1995]; commercial product [Lightcap 1996]; isoform Ugp1 [Roeben 2006]; C7GP37 [Yu 2012]; UGP1 (P32861) [Yi 2015a, Yi 2015b]
Reaction and mechanism in Saccharomyces cerevisiae: UTP + alpha-D-glucose 1-phosphate = diphosphate + UDP-glucose (mechanism) [Turnquist 1973]
Natural substrates and products in Saccharomyces cerevisiae: UTP + alpha-D-glucose 1-phosphate <=> diphosphate + UDP-glucose (product: activation of glucosyl residues for glycogen synthesis, participates in synthesis of numerous compounds including cell wall polymers in higher plants and microorganisms, starch, trehalose, glycosides, glycolipids, heparin, microbial antigens, lactose, glucuronides, and rhamnose) [Turnquist 1973]; UTP + alpha-D-glucose 1-phosphate -> diphosphate + UDP-glucose (enzyme is essential for cell viability) [Daran 1995]; UTP + alpha-D-glucose 1-phosphate <=> diphosphate + UDP-glucose [Yu 2012, Guenther Sillero 2012]
Substrates and products in Saccharomyces cerevisiae: UTP + alpha-D-glucose 1-phosphate <=> diphosphate + UDP-glucose [Kalckar 1953, Turnquist 1973, Daran 1995, Lightcap 1996]; UTP + alpha-D-galactose 1-phosphate <=> diphosphate + UDP-galactose [Turnquist 1973, Daran 1995]; monothiodiphosphate + UDP-glucose => UTPbeta,gammaS + alpha-D-glucose 1-phosphate (poor substrate, 4.8% of Vmax with diphosphate; product: UTPbeta,gammaS is chemically unstable and undergoes hydrolysis to UDPbetaS and phosphate, which renders the otherwise reversible reaction irreversible, t1/2 at 25°C: 0.5 min) [Lightcap 1996]; UDP-galactose is not a UMP-donor and ADP not a UMP-acceptor [Guranowski 2004]; UDP-glucose + adenosine 5'-tetraphosphate -> D-glucose-1-phosphate + adenosyl-5'-pentaphospho-5'-uridine [Guranowski 2004]; UDP-glucose + ATP -> D-glucose-1-phosphate + adenosyl-5'-tetraphospho-5'-uridine [Guranowski 2004]; UDP-glucose + CTP -> D-glucose-1-phosphate + cytidinyl-5'-tetraphospho-5'-uridine [Guranowski 2004]; UDP-glucose + GTP -> D-glucose-1-phosphate + guanosyl-5'-tetraphospho-5'-uridine [Guranowski 2004]; UDP-glucose + guanosine 5'-tetraphosphate -> D-glucose-1-phosphate + guanosyl-5'-pentaphospho-5'-uridine [Guranowski 2004]; UDP-glucose + tetrapolyphosphate -> uridine-5'-pentaphosphate + D-glucose-1-phosphate [Guranowski 2004]; UDP-glucose + tripolyphosphate -> uridine-5'-tetraphosphate + D-glucose-1-phosphate [Guranowski 2004]; farnesyl triphosphate + UDP-glucose -> farnesyl-tetraphosphouridine + alpha-D-glucose + diphosphate [Guenther Sillero 2012]; geranyl triphosphate + UDP-glucose -> geranyl-tetraphosphouridine + alpha-D-glucose + diphosphate [Guenther Sillero 2012]; isopentenyl triphosphate + UDP-glucose -> isopentenyl-tetraphosphouridine + alpha-D-glucose + diphosphate [Guenther Sillero 2012]; methylenebisphosphonate + UDP-glucose -> uridine 5'-(beta,gamma-methylenetriphosphate) + alpha-D-glucose + diphosphate [Guenther Sillero 2012]; the bisphosphonates alendronate, pamidronate, clodronate and etidronate are not acceptors of UMP. But UDP-glucose serves as uridylyl donor to triphosphate derivatives of the mevalonate pathway, farnesyl triphosphate, geranyl triphosphate, and isopentenyl triphosphate, with formation of farnesyl-tetraphosphouridine, geranyl-tetraphosphouridine, and isopentenyl-tetraphosphouridine, overview. No activity with farnesyl-, geranyl-, or isopentenyl-diphosphates or with dimethylallyl pyrophosphate [Guenther Sillero 2012]
Metals and ions in Saccharomyces cerevisiae: Co2+ (about 25% as effective as Mg2+) [Turnquist 1973]; Mg2+ (requirement) [Turnquist 1973]; Mn2+ (activation) [Turnquist 1973]; Mn2+ (about 25% as effective as Mg2+) [Turnquist 1973]; Ni2+ (about 25% as effective as Mg2+) [Turnquist 1973]; Mg2+ [Guranowski 2004]; Mg2+ (required) [Yu 2012, Guenther Sillero 2012]
Ki in Saccharomyces cerevisiae: inhibition constants of various organisms [Turnquist 1973]
KM in Saccharomyces cerevisiae: kinetic parameters of various organisms, pH 8.0, overview [Turnquist 1973]; 0.035 mM for UDP-glucose (30°C, pH 8.0) [Guranowski 2004]; 4.5 mM for tripolyphosphate (30°C, pH 8.0) [Guranowski 2004]; 0.83 mM for alpha-D-glucose 1-phosphate (pH 7.5, 37°C, recombinant enzyme) [Yu 2012]; 0.21 mM for geranyl triphosphate (pH 8.0, 30°C) [Guenther Sillero 2012]; 0.32 mM for farnesyl triphosphate (pH 8.0, 30°C) [Guenther Sillero 2012]; 0.51 mM for isopentenyl triphosphate (pH 8.0, 30°C) [Guenther Sillero 2012]; 1.1 mM for methylenebisphosphonate (pH 8.0, 30°C) [Guenther Sillero 2012]
kcat in Saccharomyces cerevisiae: 0.013 s-1 for isopentenyl triphosphate (pH 8.0, 30°C) [Guenther Sillero 2012]; 0.033 s-1 for farnesyl triphosphate (pH 8.0, 30°C) [Guenther Sillero 2012]; 0.038 s-1 for geranyl triphosphate (pH 8.0, 30°C) [Guenther Sillero 2012]; 27 s-1 for methylenebisphosphonate (pH 8.0, 30°C) [Guenther Sillero 2012]
kcat/KM in Saccharomyces cerevisiae: 0.025 mM-1 s-1 for isopentenyl triphosphate (pH 8.0, 30°C) [Guenther Sillero 2012]; 0.103 mM-1 s-1 for farnesyl triphosphate (pH 8.0, 30°C) [Guenther Sillero 2012]; 0.181 mM-1 s-1 for geranyl triphosphate (pH 8.0, 30°C) [Guenther Sillero 2012]; 24.55 mM-1 s-1 for methylenebisphosphonate (pH 8.0, 30°C) [Guenther Sillero 2012]
Specific activity in Saccharomyces cerevisiae: activity of several mutant strains in vivo [Daran 1995]
Function in Saccharomyces cerevisiae: structure comparison of human and yeast enzyme, overview [Yu 2012]; physiological function (the enzyme is essential for survival) [Yu 2012]; physiological function (a knockdown mutant of Ugp1 exhibits an impaired mobilization of glycogen and trehalose as well as a reduction in oxidative stress resistance and long-term cell survival during stationary phase. The modulation of Ugp1 level readjusts glycogen and trehalose accumulation in the protein kinase A-related gene mutants. The protein kinase A-dependent phenotypes of oxidative stress resistance and long-term cell survival are also alleviated via adjustment of Ugp1 level) [Yi 2015a]
Expression in Saccharomyces cerevisiae: inc finger transcription factors Msn2 and Msn4 bind to three stress response elements in the UGP1 promoter in a protein kinase A-dependent manner. Several stresses induce UGP1 transcription, suggesting that the regulation of UGP1 mediated by Msn2/4 is involved in general stress response. The phosphate response pathway also controls Msn2/4-dependent regulation of UGP1 [Yi 2015b]
Source tissue in Saccharomyces cerevisiae: tissue distribution [Turnquist 1973]; most abundant in tissues which display active polysaccharide synthesis [Turnquist 1973]; commercial preparation [Guenther Sillero 2012]
Subunits in Saccharomyces cerevisiae: octamer (crystallization data) [Roeben 2006]; homooctamer (8 * 55000, SDS-PAGE, the C-terminal left-handed beta-helices are important for the formation of the yUGPase octamer) [Yu 2012]; structure comparison of human and yeast enzyme, overview [Yu 2012]
Molecular weight in Saccharomyces cerevisiae: 55000 Da (8 * 55000, SDS-PAGE, the C-terminal left-handed beta-helices are important for the formation of the yUGPase octamer) [Yu 2012]
pH optimum in Saccharomyces cerevisiae: 6.5-8 [Turnquist 1973]; 7.5 (assay at) [Yu 2012]; 8 (assay at) [Guenther Sillero 2012]
Temperature optimum in Saccharomyces cerevisiae: 37 °C (assay at) [Yu 2012]; 30 °C (assay at) [Guenther Sillero 2012]
Crystal structure in Saccharomyces cerevisiae: both in solution and crystal, enzyme forms homooctamers. Association of octamers is mediated by left-handed helices in the C-terminal domains forming a toroidal solenoid structure. The catalytic domains do not directly contact each other, consistent with simple Michaelis-Menten kinetics [Roeben 2006]
Cloning in Saccharomyces cerevisiae: DNA sequence determination and analysis, gene disruption and depletion of activity is performed, overexpression from multicopy plasmid in haploid strains, on glucose 40fold increased enzyme activity leads to 2fold increase in the concentration of glycogen and UDP-D-glucose, on galactose a 40fold increased activity leads to several effects, e.g. 3fold reduction of growth rate, 3-5fold increase in UDP-D-glucose, UDP-D-galactose and alpha-D-galactose 1-phosphate concentrations, a higher sensitivity to calcofluor white and an increase in the degree of protein glycosylation [Daran 1995]; expression of His-tagged enzyme in Escherichia coli strain BL21(DE3) [Yu 2012]
Purification in Saccharomyces cerevisiae: recombinant His-tagged enzyme from Escherichia coli strain BL21(DE3) by nickel affinity chromatography and gel filtration [Yu 2012]
Names used in Saccharomyces cerevisiae: UGPase [Daran 1995, Yu 2012]; UDP-glucose pyrophosphorylase [Yu 2012]; UTP:glucose-1-phosphate uridylyltransferase [Guenther Sillero 2012]; UGP1 [Yi 2015a]

Protein in Oryctolagus cuniculus: studied in [Bergamini 1984, Turnquist 1973]; crystallized liver enzyme [Turnquist 1974b]
Reaction and mechanism in Oryctolagus cuniculus: UTP + alpha-D-glucose 1-phosphate = diphosphate + UDP-glucose (mechanism) [Turnquist 1973]
Natural substrates and products in Oryctolagus cuniculus: UTP + alpha-D-glucose 1-phosphate <=> diphosphate + UDP-glucose (product: activation of glucosyl residues for glycogen synthesis, participates in synthesis of numerous compounds including cell wall polymers in higher plants and microorganisms, starch, trehalose, glycosides, glycolipids, heparin, microbial antigens, lactose, glucuronides, and rhamnose) [Turnquist 1973]
Substrates and products in Oryctolagus cuniculus: UTP + alpha-D-glucose 1-phosphate <=> diphosphate + UDP-glucose [Bergamini 1984, Turnquist 1973]; diphosphate + TDP-glucose <=> TTP + alpha-D-glucose 1-phosphate (poor substrate) [Turnquist 1974b, Turnquist 1973]; diphosphate + UDP-xylose <=> UTP + D-xylose 1-phosphate (poor substrate) [Turnquist 1974b, Turnquist 1973]; UTP + alpha-D-galactose 1-phosphate <=> diphosphate + UDP-galactose (equilibrium dialysis: 8 mol UDP-galactose bound per mol enzyme) [Turnquist 1974b]; UTP + alpha-D-galactose 1-phosphate <=> diphosphate + UDP-galactose (3.5% of the activity with UDP-glucose) [Turnquist 1974b]; UTP + alpha-D-glucose 1-phosphate <=> diphosphate + UDP-glucose (equilibrium dialysis: 8 mol UDP-glucose bound per mol enzyme) [Turnquist 1974b]; diphosphate + UDP-xylose <=> UTP + D-xylose 1-phosphate (calf and human liver) [Turnquist 1973]; UTP + alpha-D-galactose 1-phosphate <=> diphosphate + UDP-galactose [Turnquist 1973]
Metals and ions in Oryctolagus cuniculus: Ca2+ (activation) [Turnquist 1974b]; Ca2+ (50% as effective as Mg2+ at 1 mM) [Turnquist 1974b]; Co2+ (activation) [Turnquist 1974b]; Co2+ (47-49% activity at 2 mM) [Turnquist 1974b]; Mg2+ (requirement) [Turnquist 1974b, Turnquist 1973]; Mn2+ (maximal activity at 1 mM) [Turnquist 1974b]; requirement for divalent cations [Turnquist 1974b]; Co2+ (about 25% as effective as Mg2+) [Turnquist 1973]; Mn2+ (activation) [Turnquist 1973]; Mn2+ (about 25% as effective as Mg2+) [Turnquist 1973]; Ni2+ (about 25% as effective as Mg2+) [Turnquist 1973]
Activators (+) in Oryctolagus cuniculus: 2-mercaptoethanol (no activation) [Turnquist 1974b]; 2-mercaptoethanol [Turnquist 1973]
Inhibitors (-) in Oryctolagus cuniculus: alpha-D-galactose 1-phosphate (competitive) [Turnquist 1974b]; UDP-galactose (competitive) [Turnquist 1974b]; alpha-D-galactose 1-phosphate [Turnquist 1973]
Ki in Oryctolagus cuniculus: inhibition constants of various organisms [Turnquist 1973]
KM in Oryctolagus cuniculus: 0.03-0.048 mM for alpha-D-glucose 1-phosphate (pH 7.8) [Turnquist 1974b]; 0.048 mM for UTP (pH 7.8) [Turnquist 1974b]; 0.05-0.066 mM for UDP-glucose (pH 7.8) [Turnquist 1974b]; 0.055-0.08 mM for alpha-D-glucose 1-phosphate (pH 7.8) [Turnquist 1974b]; 0.084 mM for diphosphate (pH 7.8) [Turnquist 1974b]; 0.095 mM for alpha-D-glucose 1-phosphate (pH 7.8) [Turnquist 1974b]; 0.21 mM for diphosphate (pH 7.8) [Turnquist 1974b]; 0.42 mM for UDP-galactose (pH 7.8) [Turnquist 1974b]; kinetic parameters of various organisms, pH 8.0, overview [Turnquist 1973]; 0.048 mM for UTP [Turnquist 1973]
Specific activity in Oryctolagus cuniculus: 495 µmol/min/mg (purified enzyme) [Bergamini 1984]; 200 µmol/min/mg (purified enzyme) [Turnquist 1974b]
Localisation in Oryctolagus cuniculus: cytosol (predominantly, plant or animal cells) [Turnquist 1973]
Source tissue in Oryctolagus cuniculus: muscle [Bergamini 1984, Turnquist 1973]; skeletal muscle [Bergamini 1984]; liver [Turnquist 1974b, Turnquist 1973]; mammary gland [Turnquist 1973]; tissue distribution [Turnquist 1973]; most abundant in tissues which display active polysaccharide synthesis [Turnquist 1973]
Subunits in Oryctolagus cuniculus: octamer (8 * 53000, SDS-PAGE) [Bergamini 1984]; octamer (8 * 50000, SDS-PAGE, stacked tetrameric configuration) [Turnquist 1974b]; octamer [Turnquist 1973]
Molecular weight in Oryctolagus cuniculus: 53000 Da (8 * 53000, SDS-PAGE) [Bergamini 1984]; 430000 Da (gel filtration) [Bergamini 1984]; 50000 Da (8 * 50000, SDS-PAGE, stacked tetrameric configuration) [Turnquist 1974b]; 400000 Da (sucrose density gradient centrifugation) [Turnquist 1974b]
pH optimum in Oryctolagus cuniculus: 8 [Bergamini 1984]; 7-10.5 (broad) [Turnquist 1974b]; 6.5-8 [Turnquist 1973]
pI in Oryctolagus cuniculus: 6.25 [Bergamini 1984]
pH stability in Oryctolagus cuniculus: 5.8 (stable) [Bergamini 1984]; 7.8 (rapid inactivation above) [Bergamini 1984]
Stability in Oryctolagus cuniculus: stable to acid precipitation [Bergamini 1984]; enzyme requires 2-mercaptoethanol for stability [Turnquist 1974b]
Crystal structure in Oryctolagus cuniculus: from ammonium sulfate precipitate [Turnquist 1974b, Turnquist 1973]
Purification in Oryctolagus cuniculus: 2500fold to homogeneity [Bergamini 1984]; from liver [Turnquist 1974b, Turnquist 1973]; preparative sucrose density gradient centrifugation [Turnquist 1974b]

Protein in Caenorhabditis elegans: rml-1 (Q9XUS5) [Yu 2012]; CELE_D1005.2;D1005.2 (Q18910), rml-1 (Q9XUS5) [Feng 2016]
Natural substrates and products in Caenorhabditis elegans: UTP + alpha-D-glucose 1-phosphate <=> diphosphate + UDP-glucose [Yu 2012]; dTTP + alpha-D-glucose 1-phosphate -> diphosphate + dTDP-alpha-D-glucose [Feng 2016]; UTP + alpha-D-glucose 1-phosphate -> diphosphate + UDP-alpha-D-glucose [Feng 2016]
Substrates and products in Caenorhabditis elegans: ATP + alpha-D-glucose 1-phosphate -> diphosphate + ADP-alpha-D-glucose (RML-1 demonstrates a broad substrate range toward five nucleotides (dTTP, UTP, CTP, ATP and GTP) in the presence of alpha-D-glucose 1-phosphate, with higher activity toward dTTP and UTP) [Feng 2016]; CTP + alpha-D-glucose 1-phosphate -> diphosphate + CDP-alpha-D-glucose (RML-1 demonstrates a broad substrate range toward five nucleotides (dTTP, UTP, CTP, ATP and GTP) in the presence of alpha-D-glucose 1-phosphate, with higher activity toward dTTP and UTP) [Feng 2016]; dTTP + alpha-D-glucose 1-phosphate -> diphosphate + dTDP-alpha-D-glucose (RML-1 demonstrates a broad substrate range toward five nucleotides (dTTP, UTP, CTP, ATP and GTP) in the presence of alpha-D-glucose 1-phosphate, with higher activity toward dTTP and UTP) [Feng 2016]; GTP + alpha-D-glucose 1-phosphate -> diphosphate + GDP-alpha-D-glucose (RML-1 demonstrates a broad substrate range toward five nucleotides (dTTP, UTP, CTP, ATP and GTP) in the presence of alpha-D-glucose 1-phosphate, with higher activity toward dTTP and UTP) [Feng 2016]; UTP + alpha-D-glucose 1-phosphate -> diphosphate + UDP-alpha-D-glucose (RML-1 demonstrates a broad substrate range toward five nucleotides (dTTP, UTP, CTP, ATP and GTP) in the presence of alpha-D-glucose 1-phosphate, with higher activity toward dTTP and UTP) [Feng 2016]; UTP + alpha-D-glucose 1-phosphate -> diphosphate + UDP-alpha-D-glucose (UGP-1 is specifically active toward UTP with alpha-D-glucose 1-phosphate, but displays very low or no activity toward other nucleotides, with either alpha-D-glucose 1-phosphate or alpha-D-mannose 1-phosphate) [Feng 2016]
KM in Caenorhabditis elegans: 0.715 mM for alpha-D-glucose 1-phosphate (pH 7.5, 37°C, recombinant enzyme) [Yu 2012]; 0.00947 mM for UTP (pH 7.5, 25°C) [Feng 2016]; 0.01385 mM for UTP (pH 7.5, 25°C) [Feng 2016]; 0.02422 mM for dTTP (pH 7.5, 25°C) [Feng 2016]; 0.03224 mM for alpha-D-glucose 1-phosphate (cosubstrate: UTP, pH 7.5, 25°C) [Feng 2016]; 0.04988 mM for alpha-D-glucose 1-phosphate (cosubstrate: dTTP, pH 7.5, 25°C) [Feng 2016]; 0.07765 mM for alpha-D-glucose 1-phosphate (cosubstrate: UTP, pH 7.5, 25°C) [Feng 2016]
kcat in Caenorhabditis elegans: 20.02 s-1 for UTP (pH 7.5, 25°C) [Feng 2016]; 21.92 s-1 for UTP (pH 7.5, 25°C) [Feng 2016]; 22.96 s-1 for alpha-D-glucose 1-phosphate (cosubstrate: UTP, pH 7.5, 25°C) [Feng 2016]; 23.24 s-1 for alpha-D-glucose 1-phosphate (cosubstrate: UTP, pH 7.5, 25°C) [Feng 2016]; 23.58 s-1 for alpha-D-glucose 1-phosphate (cosubstrate: dTTP, pH 7.5, 25°C) [Feng 2016]; 28.2 s-1 for dTTP (pH 7.5, 25°C) [Feng 2016]
kcat/KM in Caenorhabditis elegans: 0.3 mM-1 s-1 for alpha-D-glucose 1-phosphate (cosubstrate: UTP, pH 7.5, 25°C) [Feng 2016]; 1.45 mM-1 s-1 for UTP (pH 7.5, 25°C) [Feng 2016]; 470 mM-1 s-1 for alpha-D-glucose 1-phosphate (cosubstrate: dTTP, pH 7.5, 25°C) [Feng 2016]; 720 mM-1 s-1 for alpha-D-glucose 1-phosphate (cosubstrate: UTP, pH 7.5, 25°C) [Feng 2016]; 1160 mM-1 s-1 for dTTP (pH 7.5, 25°C) [Feng 2016]; 2310 mM-1 s-1 for UTP (pH 7.5, 25°C) [Feng 2016]
Function in Caenorhabditis elegans: malfunction (knockdown of rml-1, rml-4 and rml-5 (but not rml-2 and rml-3) causes lethality of the embryo) [Feng 2016]; metabolism (rml-1 and gmp-1 are essential in embryogenesis and larval development) [Feng 2016]; metabolism (the enzyme is involved in the dTDP-rhamnose biosynthetic pathway) [Feng 2016]; metabolism (the enzyme is proposed to function in the biosynthesis of trehalose, one component of the maradolipids in the cuticle, which protectworms from harsh environments) [Feng 2016]; metabolism (UTP/dTTP-glucose-1-phosphate uridylyl/thymidylyl transferase RML-1 converts alpha-D-glucose 1-phosphate in the presence of dTTP or UTP into dTDP-Glc or UDP-Glc, respectively. The dTDP-Glc is used for the biosynthesis of rhamnose in Caenorhabditis elegans, whereas the UDP-Glc may be used in the biosynthesis of glycogen, glycolipids and/or N-glycans) [Feng 2016]
Source tissue in Caenorhabditis elegans: body wall muscle (during larval development and in adult worm) [Feng 2016]; hypodermis (during larval development) [Feng 2016]; intestine (during larval development and in adult worm) [Feng 2016]
Subunits in Caenorhabditis elegans: octamer [Yu 2012]
pH optimum in Caenorhabditis elegans: 7.5 (assay at) [Yu 2012]
Temperature optimum in Caenorhabditis elegans: 37 °C (assay at) [Yu 2012]
Cloning in Caenorhabditis elegans: expression of His-tagged enzyme in Escherichia coli strain BL21(DE3) [Yu 2012]; expression in Escherichia coli [Feng 2016]
Purification in Caenorhabditis elegans: recombinant His-tagged enzyme from Escherichia coli strain BL21(DE3) by nickel affinity chromatography and gel filtration [Yu 2012]
Names used in Caenorhabditis elegans: UDP-glucose pyrophosphorylase [Yu 2012]; UGPase [Yu 2012]; rml-1 [Feng 2016]; UDP-Glc pyrophosphorylase [Feng 2016]; ugp-1 [Feng 2016]; UTP/dTTP-glucose-1-phosphate uridylyl/thymidylyl transferase [Feng 2016]

Protein in Escherichia coli: several mutant strains, some derived from wild-type parent strain AB1133 [Weissborn 1994]; studied in [Turnquist 1973]; galU (P0AEP3) [Thoden 2007b, Ghimire 2015]
Reaction and mechanism in Escherichia coli: UTP + alpha-D-glucose 1-phosphate = diphosphate + UDP-glucose (mechanism) [Turnquist 1973]
Natural substrates and products in Escherichia coli: UTP + alpha-D-glucose 1-phosphate <=> diphosphate + UDP-glucose (central reaction in galactose and trehalose metabolism) [Weissborn 1994]; UTP + alpha-D-glucose 1-phosphate <=> diphosphate + UDP-glucose (product: activation of glucosyl residues for glycogen synthesis, participates in synthesis of numerous compounds including cell wall polymers in higher plants and microorganisms, starch, trehalose, glycosides, glycolipids, heparin, microbial antigens, lactose, glucuronides, and rhamnose) [Turnquist 1973]; UDP-D-glucose + diphosphate <=> UTP + alpha-D-glucose 1-phosphate [Ghimire 2015]
Substrates and products in Escherichia coli: TTP is a poor substrate [Weissborn 1994]; TTP + alpha-D-glucose 1-phosphate <=> diphosphate + TDP-glucose [Weissborn 1994]; UTP + alpha-D-glucose 1-phosphate <=> diphosphate + UDP-glucose [Weissborn 1994, Turnquist 1973]
Metals and ions in Escherichia coli: Co2+ (about 25% as effective as Mg2+) [Turnquist 1973]; Mg2+ (requirement) [Turnquist 1973]; Mn2+ (activation) [Turnquist 1973]; Mn2+ (about 25% as effective as Mg2+) [Turnquist 1973]; Ni2+ (about 25% as effective as Mg2+) [Turnquist 1973]
Inhibitors (-) in Escherichia coli: TDP-glucose [Turnquist 1973]; TDP-rhamnose [Turnquist 1973]
Ki in Escherichia coli: inhibition constants of various organisms [Turnquist 1973]
KM in Escherichia coli: 0.01 mM for alpha-D-glucose 1-phosphate (pH 7.8, 37°C) [Weissborn 1994]; 0.058-0.07 mM for UTP (pH 7.8, 37°C) [Weissborn 1994]; 2 mM for TTP (pH 7.8, 37°C) [Weissborn 1994]; kinetic parameters of various organisms, pH 8.0, overview [Turnquist 1973]
Specific activity in Escherichia coli: 4.76 µmol/min/mg (partially purified recombinant enzyme) [Weissborn 1994]
Localisation in Escherichia coli: cytosol [Turnquist 1973]
Source tissue in Escherichia coli: mammary gland [Turnquist 1973]; tissue distribution [Turnquist 1973]; most abundant in tissues which display active polysaccharide synthesis [Turnquist 1973]
Subunits in Escherichia coli: tetramer (4 * 38000, SDS-PAGE) [Weissborn 1994]; tetramer (crystallization data) [Thoden 2007b]
Molecular weight in Escherichia coli: 38000 Da (4 * 38000, SDS-PAGE) [Weissborn 1994]; 130000 Da (gel filtration) [Weissborn 1994]
pH optimum in Escherichia coli: 7.8 (assay at) [Weissborn 1994]; 7.5-9 [Turnquist 1973]; 7.8 [Turnquist 1973]
Temperature optimum in Escherichia coli: 37 °C (assay at) [Weissborn 1994]
Stability in Escherichia coli: glycerol, 25% v/v stabilizes during purification [Weissborn 1994]
Storage in Escherichia coli: -20°C, crude extract, 25% v/v glycerol, 3-4 weeks [Weissborn 1994]; 0°C, unstable upon storage [Turnquist 1973]
Crystal structure in Escherichia coli: protein is a tetramer with 222 point group symmetry. Each subunit is dominated by an eight-stranded mixed beta-sheet with two additional layers of beta-sheets and ten alpha-helices. Q109 and D137 anchor the uracil ring and the ribose of UDP-glucose to the protein.The beta-phosphoryl group of the product lies close to the epsilon-nitrogen of K202, the carboxylate group of E201 can bridge the 2- and 3-hydroxyl groups of the glucosyl moiety [Thoden 2007b]; to 1.9 A resolution. Modeling of UDP-glucose into the active site. The side chains of Gln109 and Asp137, respectively, serve to anchor the uracil ring and the ribose of UDP-glucose to the protein. The beta-phosphoryl group of the product is predicted to lie within hydrogen bonding distance to the eosilon-nitrogen of Lys202 whereas the carboxylate group of Glu201 is predicted to bridge the 2'- and 3'-hydroxyl groups of the glucosyl moiety [Thoden 2007b]
Cloning in Escherichia coli: galU structural gene, DNA sequence determination and analysis, expression from multicopy plasmid [Weissborn 1994]; expressed in Escherichia coli BL21(DE3) cells [Ghimire 2015]
Purification in Escherichia coli: recombinant from plasmid, 22.7fold [Weissborn 1994]
Names used in Escherichia coli: GalU [Ghimire 2015]; glucose-1-phosphate urididyltransferase [Ghimire 2015]

References:
[Kalckar 1953] Kalckar, H.M. The role of phosphoglycosyl compounds in the biosynthesis of nucleosides and nucleotides (1953), Biochim. Biophys. Acta, 12, 250-264.
[Sowokinos 1981] Sowokinos, J.R. Pyrophphosphorylases in Solanum tuberosum, II. Catalytic properties an reguation of ADP-glucose and UDP-glucose pyrophosphorylase activities in potatoes (1981), Plant Physiol., 68, 924-929.
[Bergamini 1984] Bergamini, C.; Signorini, M.; Ferrari, C.; Dallocchio, F. Purification of muscle uridine diphosphoglucose pyrophosphorylase by hydrophobic chromatography (1984), Anal. Biochem., 13, 35-38.
[Turnquist 1974b] Turnquist, R.L.; Gillett, T.A.; Hansen, R.G. Uridine diphosphate glucose pyrophosphorylase. Crystallization and properties of the enzyme from rabbit liver and species comparisons (1974), J. Biol. Chem., 249, 7695-7700.
[Weissborn 1994] Weissborn, A.C.; Liu, Q.; Rumley, M.K.; Kennedy, E.P. UTP: alpha-D-glucose-1-phosphate uridylyltransferase of Escherichia coli: isolation and DNA sequence of the galU gene and purification of the enzyme (1994), J. Bacteriol., 176, 2611-2618.
[Nakano 1989] Nakano, K.; Omura, Y.; Tagaya, M.; Fukui, T. UDP-glucose pyrophosphorylase from potato tuber: purification and characterization (1989), J. Biochem., 106, 528-532.
[Sowokinos 1993] Sowokinos, J.R.; Spychalla, J.P.; Desborough, S.L. Pyrophosphorylases in Solanum tuberosum. IV. Purification, tissue localization, and physicochemical properties of UDP-glucose pyrophosphorylase (1993), Plant Physiol., 101, 1073-1080.
[Katsube 1990] Katsube, T.; Kazuta, Y.; Mori, H.; Nakano, K.; Tanizawa, K.; Fukui, T. UDP-glucose pyrophosphorylase from potato tuber: cDNA cloning and sequencing (1990), J. Biochem., 108, 321-326.
[Turnquist 1973] Turnquist, R.L.; Hansen, R.G. Uridine diphosphoryl glucose pyrophosphorylase (1973), The Enzymes, 3rd. Ed. (Boyer, P. D. , ed. ), 8, 51-71.
[Daran 1995] Daran, J.M.; Dallies, N.; Thines-Sempoux, D.; Paquet, V.; Francois, J. Genetic and biochemical characterization of the UGP1 gene encoding the UDP-glucose pyrophosphorylase from Saccharomyces cerevisiae (1995), Eur. J. Biochem., 233, 520-530.
[Lightcap 1996] Lightcap, E.S.; Frey, P.A. m-Monothiopyrophosphate as a substrate for inorganic pyrophosphatase and UDP-glucose pyrophosphorylase (1996), Arch. Biochem. Biophys., 335, 183-190.
[Guranowski 2004] Guranowski, A.; de Diego, A.; Sillero, A.; Gunther Sillero, M.A. Uridine 5'-polyphosphates (p4U and p5U) and uridine(5')polyphospho(5')nucleosides (Up(n)Ns) can be synthesized by UTP:glucose-1-phosphate uridylyltransferase from Saccharomyces cerevisiae (2004), FEBS Lett., 561, 83-88.
[Roeben 2006] Roeben, A.; Plitzko, J.M.; Koerner, R.; Boettcher, U.M.; Siegers, K.; Hayer-Hartl, M.; Bracher, A. Structural basis for subunit assembly in UDP-glucose pyrophosphorylase from Saccharomyces cerevisiae (2006), J. Mol. Biol., 364, 551-560.
[Thoden 2007b] Thoden, J.B.; Holden, H.M. The molecular architecture of glucose-1-phosphate uridylyltransferase (2007), Protein Sci., 16, 432-440.
[Gupta 2008] Gupta, S.; Sowokinos, J.; Hahn, I. Regulation of UDP-glucose pyrophosphorylase isozyme UGP5 associated with cold-sweetening resistance in potatoes (2008), J. Plant Physiol., 165, 679-690.
[Yu 2012] Yu, Q.; Zheng, X. The crystal structure of human UDP-glucose pyrophosphorylase reveals a latch effect that influences enzymatic activity (2012), Biochem. J., 442, 283-291.
[Guenther Sillero 2012] Guenther Sillero, M.A.; de Diego, A.; Sillero, A. Methylenebisphosphonate and triphosphate derivatives of the mevalonate pathway are substrates of yeast UTP:glucose-1-phosphate uridylyltransferase (2012), Biochimie, 94, 1871-1875.
[Yi 2015a] Yi, D.; Huh, W. UDP-glucose pyrophosphorylase Ugp1 is involved in oxidative stress response and long-term survival during stationary phase in Saccharomyces cerevisiae (2015), Biochem. Biophys. Res. Commun., 467, 657-6632.
[Yi 2015b] Yi, D.G.; Huh, W.K. PKA, PHO and stress response pathways regulate the expression of UDP-glucose pyrophosphorylase through Msn2/4 in budding yeast (2015), FEBS Lett., 589, 2409-2416.
[Feng 2016] Feng, L.; Shou, Q.; Butcher, R.A. Identification of a dTDP-rhamnose biosynthetic pathway that oscillates with the molting cycle in Caenorhabditis elegans (2016), Biochem. J., 473, 1507-1521 .
[Ghimire 2015] Ghimire, G.P.; Koirala, N.; Pandey, R.P.; Jung, H.J.; Sohng, J.K. Modification of emodin and aloe-emodin by glycosylation in engineered Escherichia coli (2015), World J. Microbiol. Biotechnol., 31, 611-619 .